# CCND1-CDK4 complex

Organism: Homo sapiens

## Subunits
G1/S-specific cyclin-D1 (CCND1, UniProt P24385). Regulatory component of the cyclin D1-CDK4 (DC) complex that phosphorylates and inhibits members of the retinoblastoma (RB) protein family including RB1 and regulates the cell-cycle during G(1)/S transition. Phosphorylation of RB1 allows dissociation of the transcription factor E2F from the RB/E2F complex and the subsequent transcription of E2F target genes which are responsible for the progression through the G(1) phase. Hypophosphorylates RB1 in early G(1) phase. Cyclin D-CDK4 complexes are major integrators of various mitogenenic and antimitogenic signals. Also substrate for SMAD3, phosphorylating SMAD3 in a cell-cycle-dependent manner and repressing its transcriptional activity. Component of the ternary complex, cyclin D1/CDK4/CDKN1B, required for nuclear translocation and activity of the cyclin D-CDK4 complex. Exhibits transcriptional corepressor activity with INSM1 on the NEUROD1 and INS promoters in a cell cycle-independent manner.
Cyclin-dependent kinase 4 (CDK4, UniProt P11802), EC 2.7.11.22. Ser/Thr-kinase component of cyclin D-CDK4 (DC) complexes that phosphorylate and inhibit members of the retinoblastoma (RB) protein family including RB1 and regulate the cell-cycle during G(1)/S transition. Phosphorylation of RB1 allows dissociation of the transcription factor E2F from the RB/E2F complexes and the subsequent transcription of E2F target genes which are responsible for the progression through the G(1) phase. Hypophosphorylates RB1 in early G(1) phase. Cyclin D-CDK4 complexes are major integrators of various mitogenenic and antimitogenic signals. Also phosphorylates SMAD3 in a cell-cycle-dependent manner and represses its transcriptional activity. Component of the ternary complex, cyclin D/CDK4/CDKN1B, required for nuclear translocation and activity of the cyclin D-CDK4 complex.